Reaction: L-alanyl-tRNA(Ala):phosphatidylglycerol alanyltransferase
KEGG reaction R03039

Equation
L-Alanyl-tRNA + Phosphatidylglycerol <=> tRNA(Ala) + 3-O-L-Alanyl-1-O-phosphatidylglycerol

Compounds
Phosphatidylglycerol (C00344, C8H13O10PR2)
L-Alanyl-tRNA (C00886, C13H22NO11PR2(C5H8O6PR)n)
tRNA(Ala) (C01635)
3-O-L-Alanyl-1-O-phosphatidylglycerol (C04372, C11H18NO11PR2)

Substrate-product pairs
Phosphatidylglycerol / 3-O-L-Alanyl-1-O-phosphatidylglycerol (RC00041)
L-Alanyl-tRNA / tRNA(Ala) (RC00055)

Enzymes
alanylphosphatidylglycerol synthase (EC 2.3.2.11)

Cross-references
RHEA: 20492
